GPR55 (G protein-coupled receptor 55)
Signalling relations curated in SPIKE. Organism: Homo sapiens.

- Member of: Rhodopsin-delta (family)